MNXR161797: Phospholipid: diacylglycerol acyltransferase (18:1(9Z)/20:5(5Z,8Z,11Z,14Z,17Z)/20:5(5Z,8Z,11Z,14Z,17Z))

Reaction: 1,2-Diacyl-sn-glycerol(18:1(9Z)/20:5(5Z,8Z,11Z,14Z,17Z)) + Phosphatidylethanolamine(16:1(9Z)/20:5(5Z,8Z,11Z,14Z,17Z)) = Triacylglycerol (18:1(9Z)/20:5(5Z,8Z,11Z,14Z,17Z)/20:5(5Z,8Z,11Z,14Z,17Z)) + a 1-acyl-sn-glycero-3-phosphoethanolamine (n-C16:1)
Not balanced or not checked.
Compounds:
- 1,2-Diacyl-sn-glycerol(18:1(9Z)/20:5(5Z,8Z,11Z,14Z,17Z)) (MNXM1091549; biggM:12dgr1819Z205n3)
- Phosphatidylethanolamine(16:1(9Z)/20:5(5Z,8Z,11Z,14Z,17Z)) (MNXM1093863; biggM:pe1619Z205n3)
- Triacylglycerol (18:1(9Z)/20:5(5Z,8Z,11Z,14Z,17Z)/20:5(5Z,8Z,11Z,14Z,17Z)) (MNXM1094218; biggM:tag1819Z205n3205n3)
- a 1-acyl-sn-glycero-3-phosphoethanolamine (n-C16:1) (MNXM6601; metacycM:CPD0-2151), C21H42NO7P, charge 0, SMILES CCCCCCCCC=CCCCCCC(=O)OC[C@@H](O)COP(=O)([O-])OCC[NH3+]

The same reaction in each source database:
- BiGG PLDAGAT_OLE_EPA_EPA_PE_11_c (Phospholipid: diacylglycerol acyltransferase (18:1(9Z)/20:5(5Z,8Z,11Z,14Z,17Z)/20:5(5Z,8Z,11Z,14Z,17Z))): 1-Acyl-sn-glycero-3-phosphoethanolamine (n-C16:1) + Triacylglycerol (18:1(9Z)/20:5(5Z,8Z,11Z,14Z,17Z)/20:5(5Z,8Z,11Z,14Z,17Z)) = 1,2-Diacyl-sn-glycerol(18:1(9Z)/20:5(5Z,8Z,11Z,14Z,17Z)) + Phosphatidylethanolamine(16:1(9Z)/20:5(5Z,8Z,11Z,14Z,17Z))
